Asparagine biosynthesis III

Organism: Oryza sativa
Source: Plant Reactome R-OSA-1119354; GO: L-asparagine biosynthetic process (GO:0070981)

Asparagine synthetases transfer glutamine-amide group to aspartate forming asparagine and glutamate. The enzyme could also use ammonium as a substrate.
Data source: RiceCyc

Parent pathway: Amino acid biosynthesis

Steps (the source gives no order):

Step 1. Formation of L-Asn catalyzed by asparagine synthase
L-Gln + L-Asp + ATP + H2O => PPi + L-Glu + L-Asn + AMP
Compartment: cytosol
Catalyst: asparagine synthetase, asparagine synthase (glutamine-hydrolyzing) activity (EC 6.3.5.4)
Where:
  L-Gln = L-glutamine zwitterion
  L-Asp = L-aspartate(1-)
  L-Glu = L-glutamate(1-)
  L-Asn = L-asparagine zwitterion
  asparagine synthetase = any of asparagine synthetase (Os06g0265000), asparagine synthase family protein (LOC_Os12g38630), asparagine synthetase (Os03g0291500)
Follows, from another pathway: Aspartate aminotransferase (in Aspartate biosynthesis I)

Step 2. Aspartate--ammonia ligase
L-Asp + NH3 + ATP => PPi + L-Asn + AMP
Compartment: cytosol
Catalyst: asparagine synthetase, aspartate-ammonia ligase activity (EC 6.3.1.1)

Members (3): LOC_Os12g38630, Os03g0291500, Os06g0265000